CRLF2: innate immunity interactions
Curated in InnateDB. Organism: Homo sapiens.

TSLP physically associates with IL7R and CRLF2 (physical association; TSLP DNA). fluorescence technology, pro-B cell, peripheral blood, PMID 11418668
TSLP, CRLF2 and IL7R form heteromeric receptor complex. (complex assembly; TSLP DNA). membrane bound complementation assay, pro-B cell, peripheral blood, PMID 11418668